Glycan: (Gal)4 (Glc)1 (GlcNAc)3 (LFuc)3 (Cer)1
KEGG glycan G00086

Properties:
  Mass: 1858.7 (Cer)
  Composition: (Gal)4 (Glc)1 (GlcNAc)3 (LFuc)3 (Cer)1

Reactions:
  GDP-L-fucose + G00085 <=> GDP + G00086 (R06224, EC 2.4.1.152, 2.4.1.65)

Pathways:
  Glycosphingolipid biosynthesis - lacto and neolacto series (map00601)

Classification:
  Lipids > SP  Sphingolipids > SP05 Neutral glycosphingolipids > SP0505 Galbeta1-4GlcNAcbeta1-3Galbeta1-4Glc- (Neolacto series)
  Glycan epitopes [br08111.html]

Cross-references:
  CCSD:  1910 1912 3893 11916 11919 15640 16156 16609 17188 20741 23139
  23930 26215
  GlycomeDB: 2156
  JCGGDB: JCGG-STR012463
  LipidBank: GSG1277
